Reaction: selenophosphate + 2 H(+) + AMP + phosphate = hydrogenselenide + ATP + H2O
Mass and charge balanced.

The same reaction in each source database:
- BiGG: AMP C10H12N5O7P + Phosphate + Selenophosphate = ATP C10H12N5O13P3 + H2O H2O + Selenide
- BiGG: AMP C10H12N5O7P + 2 H+ + Phosphate + Selenophosphate = ATP C10H12N5O13P3 + H2O H2O + Selenide
- KEGG: ATP + Hydrogen selenide + H2O <=> AMP + Selenophosphoric acid + Orthophosphate
- Rhea: hydrogenselenide + ATP + H2O = selenophosphate + AMP + phosphate + 2 H(+)
- ModelSEED: H2O + ATP + Selenide = Phosphate + AMP + H+ + Selenophosphate
- VMH: Water + ATP + Selenide => hydrogenphosphate + AMP + Selenophosphate

Names: Selenophosphate synthase; Selenide, water dikinase; ATP:selenide, water phosphotransferase; R03595; Selenide,water dikinase; Selenium donor protein; selenide, water dikinase; selenophosphate synthase; 2.7.9.3-RXN.c; 2.7.9.3-RXN.m
EC numbers: 2.7.9.3 (selenide, water dikinase)
Source identifiers: BiGG SELNPS, BiGG SELNPS_cho, BiGG SLDK, KEGG R03595, Rhea 18737, ModelSEED rxn02569, ModelSEED rxn17725, ModelSEED rxn27531, VMH SELNPS
MetaNetX MNXR146403
